Target: IL18RAP
Organism: Homo sapiens
Identifier: O95256
Protein name: Interleukin-18 receptor accessory protein

Regulation collected from pathway and interaction resources:
IL18 (Interleukin-18) activates IL18RAP [CellTalkDB, DLRP, EMBRACE, Fantom5, Guide2Pharma, HINT, HPRD, KEGG, Ramilowski2015, STRING, UniProt, Wang, connectomeDB2020, iTALK; PMID 9792649, 25500532]
Signalling regulators without a cited paper, each activates IL18RAP: IL37 [Guide2Pharma]; STAT4 [Wang]
FOXP3 (Forkhead box protein P3) regulates transcription of IL18RAP [HTRIdb; PMID 20554955]
Binding partners, no direction known: IL18R1 [HINT, HPMR, Wang; PMID 25500532, 9792649]

Intercellular roles and location: cell surface, extracellular, intracellular, plasma membrane, plasma membrane transmembrane, receptor, transmembrane, transmembrane predicted